One subsystem of Irani2015 - Genome-scale metabolic model of P.pastoris N-glycosylation (BioModels BIOMD0000001096), a genome-scale metabolic model of Komagataella pastoris: 2 reactions and 2 genes.

1. Transferring nitrogenous groups
   O-1-Alk-1-enyl-2-acyl-sn-glycero-3-phosphoethanolamine_C8H14NO7PR2 + Choline_C5H14NO <-> Plasmenylcholine_C11H21NO7PR2 + Ethanolamine_C2H7NO  (cytosol)
   Genes: PAS_chr1-4_0392

2. Lysoplasmalogen ethanolamine phosphohydrolase
   H2O_H2O + 1-(1-Alkenyl)-sn-glycero-3-phosphoethanolamine_C7H15NO6PR -> 1-(1-Alkenyl)-sn-glycerol_C5H9O3R + Ethanolamine phosphate_C2H8NO4P  (cytosol)
   Genes: PAS_chr1-1_0480

Subsystem: Ether lipid metabolism